Organism: Homo sapiens
Source: Ramilowski_location, locational category of intercellular communication
Parent category: plasma membrane

Members (60):
ACY3, AJAP1, AKAP7, AQP2, ATP6V0A4, CD300LG, CDHR2, CIB1, CRB1, CRB3, CSPG4, DPEP1, DPP4, DUOX1, DUOX2, EZR, GPR143, LCT, MAL2, MFSD4B, MGAM, MPDZ, MREG, MSN, MUC1, MUC13, MUC20, NAALADL1, NHS, NOD1, NPC1L1, OTOA, OTOG, PATJ, PLB1, PODXL, PRKG2, PROM1, PROM2, RHCG, SCNN1A, SCNN1B, SCNN1G, SI, SLC14A2, SLC26A3, SLC29A1, SLC29A4, SLC3A2, SLC46A1
SLC4A5, SLC4A7, SLC5A12, SLC5A8, SLC67A1, SLC6A20, SLC7A5, SLC9A4, TRPV5, UMOD

Category: apical cell membrane